MNXR130424: unspecific monooxygenase

Reaction: Hydroxylated phytanate + NADP(+) + H2O = 3,7,11,15-tetramethylhexadecanoate + O2 + NADPH
Not balanced or not checked.
Compounds:
- Hydroxylated phytanate (MNXM167965; sabiorkM:26416)
- NADP(+) (MNXM5; chebi:58349), C21H25N7O17P3, charge -3, SMILES NC(=O)C1=CC=C[N+]([C@@H]2O[C@H](COP(=O)([O-])OP(=O)([O-])OC[C@H]3O[C@@H](N4C=NC5=C4N=CN=C5N)[C@H](OP(=O)([O-])[O-])[C@@H]3O)[C@@H](O)[C@H]2O)=C1
- H2O (WATER; mnx:WATER), H2O, charge 0, SMILES [H]O[H]
- 3,7,11,15-tetramethylhexadecanoate (MNXM731141; chebi:37257), C20H39O2, charge -1, SMILES CC(C)CCCC(C)CCCC(C)CCCC(C)CC(=O)[O-]
- O2 (MNXM735438; chebi:15379), O2, charge 0, SMILES O=O
- NADPH (MNXM738702; chebi:57783), C21H26N7O17P3, charge -4, SMILES NC(=O)C1=CN([C@@H]2O[C@H](COP(=O)([O-])OP(=O)([O-])OC[C@H]3O[C@@H](N4C=NC5=C4N=CN=C5N)[C@H](OP(=O)([O-])[O-])[C@@H]3O)[C@@H](O)[C@H]2O)C=CC1
EC numbers: 1.14.14.1 (unspecific monooxygenase)

The same reaction in each source database:
- SABIO-RK 11337: H+ + NADPH + O2 + Phytanate = H2O + NADP+ + Hydroxylated phytanate
